Reaction: glucobrassicanapin(1-) (MNXM1371369) = glucoalyssin (MNXM1371886)
Not balanced or not checked.

The same reaction in each source database:
- ModelSEED: Glucoalyssin = Glucobrassicanapin

Names: RXNQT-4344.c

Source identifiers: ModelSEED rxn27068
MetaNetX MNXR177964
